One subsystem of Lesiczka2024 - Genome-scale metabolic model of Rickettsia helvetica (BioModels MODEL2404170002), a genome-scale metabolic model of Rickettsia helvetica: 2 reactions and 2 genes.
The model assigns no subsystems; reactions are grouped by the KEGG pathway of their KEGG reaction, so a group may be only a fragment of its pathway.

1. Tyrosine transaminase, EC 2.6.1.1, 2.6.1.5, 2.6.1.57, 2.6.1.9
   2-Oxoglutarate + L-Tyrosine <-> 3-(4-Hydroxyphenyl)pyruvate + L-Glutamate  (cytosol)
   Genes: Ir9_Rh_00682 or Ir9_Rh_01219

2. Tyrosine transaminase  irreversible, EC 2.6.1.1, 2.6.1.5, 2.6.1.57, 2.6.1.9
   3-(4-Hydroxyphenyl)pyruvate + L-Glutamate -> 2-Oxoglutarate + L-Tyrosine  (cytosol)
   Genes: Ir9_Rh_00682

Subsystem: Isoquinoline alkaloid biosynthesis